Regulon: HexR regulon
Species: Shewanella loihica PV-4
Database: RegPrecise 3
Biological process: Central carbohydrate metabolism
Effector: 2-keto-3-deoxy-6-phosphogluconate
Regulator family: RpiR
Regulator locus tag: Shew_2049
Regulog: HexR - Shewanellaceae
Regulator type: Transcription factor
Regulation mode: repressor (activator)
Size: 30 genes in 17 operons
Method: comparative genomics reconstruction; positions are relative to the first gene's start codon

Regulated operons:
Operon tal-pgi
  Site: CTGTAATTTTTTTTCAT at -105 (score 4.6)
  tal (Shew_1089): transaldolase
  pgi (Shew_1088): Glucose-6-phosphate isomerase (EC 5.3.1.9)
Operon nupC
  Site: TTGAAATAAAACTTCAA at -125 (score 4.6)
  nupC (Shew_2817): nucleoside transporter, NupC family
Operon deoA-deoB-deoD
  Site: TCGTAATTAAATTACGG at -85 (score 4.6)
  deoA (Shew_2814): Thymidine phosphorylase (EC 2.4.2.4)
  deoB (Shew_2813): Phosphopentomutase (EC 5.4.2.7)
  deoD (Shew_2812): Purine nucleoside phosphorylase (EC 2.4.2.1)
Operon gnd
  Site: TAGTAATTAACTTACCA at -172 (score 4.6)
  gnd (Shew_2561): 6-phosphogluconate dehydrogenase, decarboxylating (EC 1.1.1.44)
Operon cdd
  Site: TGGTAACTTAGTTACTA at -57 (score 4.3)
  cdd (Shew_1610): cytidine deaminase
Operon adhE
  Sites: ATGTTATTTTATTACAT at -136 (score 5.1); GTGTAATTTTCCTTCAT at -72 (score 4.1)
  adhE (Shew_1910): Alcohol dehydrogenase (EC 1.1.1.1)
Operon gcvT-gcvH-gcvP
  Site: ATGTAAAAAAACTACAT at -395 (score 4.9)
  gcvT (Shew_3064): Aminomethyltransferase (glycine cleavage system T protein) (EC 2.1.2.10)
  gcvH (Shew_3063): Glycine cleavage system H protein
  gcvP (Shew_3062): Glycine dehydrogenase [decarboxylating] (glycine cleavage system P protein) (EC 1.4.4.2)
Operon SO1118
  Sites: ATGTAGTAAAATTACAG at -240 (score 5.2); TTGTAATAAAACTACAT at -188 (score 5.4)
  SO1118 (Shew_2850): hypothetical protein
Operon adhB
  Site: TTGTCATAAATTTACAA at -168 (score 4.8)
  adhB (Shew_1166): alcohol dehydrogenase II
Operon hexR
  Sites: TTGTAATATAACAACAG at -249 (score 5); TTGTGATTAAATTACTA at -151 (score 4.8)
  hexR (Shew_2049): Central carbohydrate metabolism transcription regulator HexR, RpiR family
Operon ppsA
  Site: TAGTAATAAAATTACAA at -114 (score 5.5)
  ppsA (Shew_1549): Phosphoenolpyruvate synthase (EC 2.7.9.2)
Operon zwf-pgl-edd-eda
  Sites: TAGTAATTTAATCACAA at -174 (score 4.8); CTGTTGTTATATTACAA at -76 (score 5)
  zwf (Shew_2048): Glucose-6-phosphate 1-dehydrogenase (EC 1.1.1.49)
  pgl (Shew_2047): 6-phosphogluconolactonase (EC 3.1.1.31), eukaryotic type
  edd (Shew_2046): Phosphogluconate dehydratase (EC 4.2.1.12)
  eda (Shew_2045): 2-dehydro-3-deoxyphosphogluconate aldolase (EC 4.1.2.14)
Operon gapA2
  Sites: TAGTATTTTTTTTACAG at -175 (score 4.3); TGGTAATTTTACTACCA at -50 (score 4.6)
  gapA2 (Shew_2002): glyceraldehyde-3-phosphate dehydrogenase, type I
Operon gapB
  Site: ATCTAATAAAATTACAC at -181 (score 4.9)
  gapB (Shew_2000): NADPH-dependent glyceraldehyde-3-phosphate dehydrogenase (EC 1.2.1.13)
Operon phk
  Site: TTGTAATAAAATTACAA at -75 (score 5.8)
  phk (Shew_1091): Xylulose-5-phosphate phosphoketolase (EC 4.1.2.9)
Operon pykA
  Site: TTGTAATTTTCCTACAA at -75 (score 5.1)
  pykA (Shew_2050): Pyruvate kinase (EC 2.7.1.40)
Operon nqrA-nqrB-nqrC-nqrD-nqrE-nqrF
  Sites: TTGTTATAAAACTACAT at -171 (score 5); CTGTAGCTAAGTTACAA at -99 (score 4.6)
  nqrA (Shew_2709): NADH:ubiquinone oxidoreductase, Na translocating, alpha subunit
  nqrB (Shew_2708): NADH:ubiquinone oxidoreductase, Na translocating, hydrophobic membrane protein NqrB
  nqrC (Shew_2707): NADH:ubiquinone oxidoreductase, Na translocating, gamma subunit
  nqrD (Shew_2706): NADH:ubiquinone oxidoreductase, Na translocating, hydrophobic membrane protein NqrD
  nqrE (Shew_2705): NADH:ubiquinone oxidoreductase, Na translocating, hydrophobic membrane protein NqrE
  nqrF (Shew_2704): NADH:ubiquinone oxidoreductase, Na translocating, beta subunit
